Pneumolysin (gene PLY, UniProt P0C2J9, HMDBP14570); also called PLY, Thiol-activated cytolysin

Organism: Streptococcus pneumoniae TIGR4
Specific function: A cholesterol-dependent toxin that causes cytolysis by forming pores in cholesterol containing host membranes (Probable). After binding to target membranes, the protein undergoes a major conformation change, leading to its insertion in the host membrane and formation of an oligomeric pore complex. Cholesterol is required for binding to host membranes, membrane insertion and pore formation; cholesterol binding is mediated by a Thr-Leu pair in the C-terminus. Can be reversibly inactivated by oxidation.
Domains: Thiol_cytolys_C (PF17440), Thiol_cytolysin (PF01289)

Associated metabolites:
Thr-Leu

Pathways:
Quorum sensing (map02024)

Gene Ontology:
Biological process: pathogenesis; hemolysis in other organism
Cellular component: integral to membrane; extracellular region; cell wall; host cell plasma membrane
Molecular function: cholesterol binding; toxin activity

References:
PMID 11463916, PMID 28456649